sulphoraphene
Homo sapiens, Comparative Toxicogenomics Database, MeSH C473643

Sulphoraphene results in decreased expression of mRNA:
- BCL2, CDK5R1, CEBPB, DDIT3, DRAM2, FNBP1, MLST8, STX5, TECPR1, TECPR2, TFEB, WIPI1 (PMID 29247643)

Sulphoraphene results in decreased expression of protein:
- BCL2, CCND1, MKI67, NOS2, PTGS2 (PMID 28346727)
- MTOR (PMID 29247643)

Sulphoraphene results in increased expression of protein:
- BAX, H2AX (PMID 28346727)
- MAP1LC3A, SQSTM1 (PMID 29247643)

Sulphoraphene results in increased cleavage of protein:
- CASP3, CASP9, PARP1 (PMID 29247643)

Sulphoraphene results in increased expression of mRNA:
- KEAP1, SQSTM1, VCP (PMID 29247643)

Sulphoraphene affects the localization of protein:
- NFE2L2, RANBP1 (PMID 29247643)

Sulphoraphene results in decreased phosphorylation of protein:
- MTOR (PMID 29247643)

Interactions in context:
- dorsomorphin inhibits the reaction [sulphoraphene results in increased expression of MAP1LC3A protein] (PMID 29247643)
- sulphoraphene results in increased expression of and affects the localization of TP53 protein (PMID 29247643)
- sulphoraphene binds to and results in decreased expression of XPO1 protein (PMID 29247643)
- XPO1 protein affects the susceptibility to sulphoraphene (PMID 29247643)

Effects on cell and tissue processes:
- benzyloxycarbonyl-valyl-alanyl-aspartic acid analog inhibits the reaction [sulphoraphene results in increased apoptotic process], in Blood, Cell Line, Tumor (PMID 29247643)
- sulphoraphene results in decreased apoptotic process, in Liver, Cell Line, Tumor (PMID 28346727)
- sulphoraphene results in increased apoptotic process, in Hep G2 Cells (PMID 28346727)
- sulphoraphene results in increased apoptotic process, in Blood, Cell Line, Tumor (PMID 29247643)
- [sulphoraphene results in increased cellular response to X-ray] which results in increased apoptotic process, in Hep G2 Cells (PMID 28346727)
- [sulphoraphene results in increased cellular response to X-ray] which results in increased apoptotic process, in Liver, Cell Line, Tumor (PMID 28346727)
- sulphoraphene results in increased autophagosome assembly, in Blood, Cell Line, Tumor (PMID 29247643)
- sulphoraphene results in increased autophagosome-lysosome fusion, in Blood, Cell Line, Tumor (PMID 29247643)
- 3-methyladenine inhibits the reaction [sulphoraphene results in decreased cell growth], in Blood, Cell Line, Tumor (PMID 29247643)
- benzyloxycarbonyl-valyl-alanyl-aspartic acid analog promotes the reaction [3-methyladenine inhibits the reaction [sulphoraphene results in decreased cell growth]], in Blood, Cell Line, Tumor (PMID 29247643)
- sulphoraphene results in decreased cell growth, in Blood, Cell Line, Tumor (PMID 29247643)
- sulphoraphene results in decreased cell growth, in U937 Cells (PMID 29247643)
- sulphoraphene results in decreased cell population proliferation, in Hep G2 Cells (PMID 28346727)
- sulphoraphene results in decreased cell population proliferation, in Liver, Cell Line, Tumor (PMID 28346727)
- [sulphoraphene results in increased cellular response to X-ray] which results in decreased cell population proliferation, in Hep G2 Cells (PMID 28346727)
- sulphoraphene results in increased cellular response to X-ray, in Hep G2 Cells (PMID 28346727)
- sulphoraphene results in increased cellular response to X-ray, in Liver, Cell Line, Tumor (PMID 28346727)
- [sulphoraphene results in increased cellular response to X-ray] which results in decreased expression of BCL2 protein, in Hep G2 Cells (PMID 28346727)
- [sulphoraphene results in increased cellular response to X-ray] which results in decreased expression of BCL2 protein, in Liver, Cell Line, Tumor (PMID 28346727)
- [sulphoraphene results in increased cellular response to X-ray] which results in increased expression of BAX protein, in Hep G2 Cells (PMID 28346727)
- [sulphoraphene results in increased cellular response to X-ray] which results in increased expression of BAX protein, in Liver, Cell Line, Tumor (PMID 28346727)
- [sulphoraphene results in increased cellular response to X-ray] which results in increased expression of H2AX protein, in Hep G2 Cells (PMID 28346727)
- [sulphoraphene results in increased cellular response to X-ray] which results in increased expression of H2AX protein, in Liver, Cell Line, Tumor (PMID 28346727)
- sulphoraphene results in increased mitophagy, in Blood, Cell Line, Tumor (PMID 29247643)
